One subsystem of OptFlux repository model iJW145, a genome-scale metabolic model of Mycoplasmoides pneumoniae M129: 5 reactions and 4 genes.
The model file names no subsystems; reactions are grouped by the subsystem or pathway that their identifiers have in BiGG, VMH, KEGG or MetaCyc, so a group may be only a fragment of its pathway.

1. ATP:pantothenate 4'-phosphotransferase
   ATP + Pantetheine => H+ + ADP + Pantetheine 4'-phosphate  (cytosol)
   KEGG R02971

2. ATP:pantetheine-4'-phosphate adenylyltransferase
   ATP + H+ + Pantetheine 4'-phosphate => Dephospho-CoA + Pyrophosphate  (cytosol)
   Genes: MPN336
   KEGG R03035

3. ATP:dephospho-CoA 3'-phosphotransferase
   Dephospho-CoA + ATP => H+ + ADP + CoA  (cytosol)
   Genes: MPN382
   KEGG R00130

4. ACP phosphodiesterase
   acyl carrier protein + H2O => apoprotein + H+ + Pantetheine 4'-phosphate  (cytosol)
   Genes: MPN479
   KEGG R01623

5. ACPS1
   apoprotein + CoA => Adenosine 3',5'-bisphosphate + acyl carrier protein + H+  (cytosol)
   Genes: MPN298
   KEGG R01625

Subsystem: Pantothenate and CoA biosynthesis